Regulated entity: PIH1D1
Type: protein
Organism: Homo sapiens
Identifier: Q9NWS0
Protein name: PIH1 domain-containing protein 1

Curated causal relations that act on it:
1. MRE11 (Double-strand break repair protein MRE11) up-regulates the activity of PIH1D1 by binding; regulator modified by phosphorylation:Ser688;Ser689;Ser561;Ser558.
  Evidence (PMID 28436950; Homo sapiens): Here we show that MRE11 directly interacts with PIH1D1, a subunit of heat-shock protein 90 cochaperone R2TP complex, which is required for the assembly of large protein complexes, such as RNA polymerase II, small nucleolar ribonucleoproteins and mammalian target of rapamycin complex 1. The MRE11-PIH1D1 interaction is dependent on casein kinase 2 (CK2) phosphorylation of two acidic sequences within the MRE11 C terminus containing serines 558/561 and 688/689.